# The Cyclic Peptide Carrier (CPC) Family (TC 2.B.83)

Transporter Classification Database family. Class 2: Electrochemical Potential-driven Transporters; subclass 2.B: Nonribosomally synthesized porters.

The Cyclic Peptide Carrier (CPC) Family

Davis et al. 2020 have reported a new family of cyclic peptides (27, 28 – see the figure below). These systems are proposed to dimerize through hydrogen-bonding interactions between the two cyclic peptides, with the pendant pyridines at each end of the dimer forming either anion or metal-ion binding sites. Behra and Madhavan have also used cyclic peptides, in their case decorated with cholesterol moieties as transmembrane anion carriers.

Transmembrane ion-pair co-transport can use synthetic transporters. Cyclic dipeptide ion-carriers with dangling ester motifs to bind cations and amide-NH to bind anions are amoung them. The pendant lipophilic norbornene units aid in membrane insertion to achieve MCl co-transport with this simple design (Hale and Madhavan 2023).

Cyclic peptide-based transporters 27 and 28.